TPS21, Terpene cyclase (MITE MITE0000090; uniprot R9R6P6, genpept AGK82800.1)

Organism: Solanum lycopersicum
Cluster: lycosantalonol, β-phellandrene (MIBiG BGC0001322)

Reaction 1: cyclization. Cyclization of nerylneryl diphosphate to form lycosantalene
  CC(C)=CCC/C(C)=C\CC/C(C)=C\CC/C(C)=C\COP(=O)([O-])OP(=O)([O-])[O-] => CC(C)=CCCC(C)=CCCC1(C)C2CC3C(C2)C31C (Cyclization of nerylneryl diphosphate to lycosantalene in the first step of the biosynthetic pathway of lycosantalonol ) [intermediate]
  reaction SMARTS: [#6:1]-[#6:2](=[#6:4]-[#6:5]-[#6:6]-[#6:7](=[#6:9]-[#6:10]-[#6:11]-[#6:12](=[#6:14]-[#6:15]-[#6:16]-[#6:17](=[#6:19]-[#6:20]-[#8:21]-[#15:22](-[#8:25]-[#15:26](-[#8;-:29])(-[#8;-:28])=[#8:27])(-[#8;-:24])=[#8:23])-[#6:18])-[#6:13])-[#6:8])-[#6:3]>>[#6:3]-[#6:2](=[#6:4]-[#6:5]-[#6:6]-[#6:7](=[#6:9]-[#6:10]-[#6:11]-[#6:12]1(-[#6:17]2(-[#6:18])-[#6:19]3-[#6:16]-2-[#6:15]-[#6:14]-1-[#6:20]-3)-[#6:13])-[#6:8])-[#6:1]
  evidence: Heterologous expression; doi:10.1021/ja508477e

References: doi:10.1021/ja508477e, doi:10.1371/journal.pone.0119302